Organism: Thermoplasma volcanium (strain ATCC 51530 / DSM 4299 / JCM 9571 / NBRC 15438 / GSS1)

Member: Phosphoenolpyruvate carboxykinase [GTP], gene pckG (TV0200), UniProt P58306, EC 4.1.1.32
  oxaloacetate + GTP = phosphoenolpyruvate + GDP + CO2 [RHEA:10388]
  Cofactors: Mn(2+)
  Location: Cytoplasm
  Evidence for the pathway: by sequence model
Member: Triosephosphate isomerase, gene tpiA (TV1310), UniProt Q978V5, EC 5.3.1.1
  D-glyceraldehyde 3-phosphate = dihydroxyacetone phosphate [RHEA:18585]
  Location: Cytoplasm
  Evidence for the pathway: by sequence model

Pathway: gluconeogenesis (carbohydrate biosynthesis) in Thermoplasma volcanium (strain ATCC 51530 / DSM 4299 / JCM 9571 / NBRC 15438 / GSS1).
